Caption: Bienzymatic pathway, fluoride optical-membrane response mechanism, and a picture of the U-shaped 96-well microtiter plate with the optical membranes.
Paper: Determination of glucose using a coupled-enzymatic reaction with new fluoride selective optical sensing polymeric film coated in microtiter plate wells. Hisham S. M. Abd-Rabboh, et al. Talanta. ;72(3):1129-1133. PMC2084384, F1
Pathway figure: Bienzymatic pathway, fluoride optical-membrane response mechanism, and a picture of the U-shaped 96-well microtiter plate with the optical membranes
